Simplified ergosterol biosynthesis pathway in T
Discovery and Genetic Validation of Chemotherapeutic Targets for Chagas' Disease. Juan Felipe Osorio-Méndez, et al. Front Cell Infect Microbiol. 2018;8:439. PMC6330712, F1

Simplified ergosterol biosynthesis pathway in T. cruzi epimastigotes. Gene names are annotated with bold letters, followed by their current annotation in the TriTrypDB. In brackets are the T. cruzi locus identifiers of complete genes, followed by the haplotype to which they belong (P = Non-Esmeraldo; S = Esmeraldo). Sequences that have been identified as incomplete or pseudogenes are not included. In the case of TcIDI and TcNDSDHL complete sequences can be found in GeneBank and their accession numbers were used in these cases. Sequences classified as highly druggable (druggability index >0.7) according to the Target-Pathogen database (http://target.sbg.qb.fcen.uba.ar/patho/) are shown with green letters. Known drug classes that block enzymes within this pathway are identified by yellow boxes with blue letters. The only inhibitors that have gone clinical evaluation are shown in a green box with white letters. In a red box is highlighted the enzyme known to be essential in T. cruzi, and in orange boxes are highlighted enzymes that are essential in other trypanosomatids. Enzymes that have been genetically manipulated to evaluate their potential role as therapeutic targets in T. cruzi (§), T. brucei (*), or Leishmania (♯) have been annotated with a symbol.

Automatic matches of the figure's words to Homo sapiens gene names (unchecked): C5
